Galactose (part 1 of 2)
Mus musculus, Comparative Toxicogenomics Database, MeSH D005690

Galactose results in increased expression of protein:
- Ager, Nfkb1, Rela (PMID 22687555)
- Cdk5r1, Mapt, Psenen (PMID 36878094)
- Cdkn2a, Glb1, Sqstm1 (PMID 36792013)
- Il1b, Tnf (PMID 23612000)
- Aif1 (PMID 28974442)
- Bax (PMID 31431007)
- Keap1 (PMID 33761044)

Galactose results in increased expression of mRNA:
- Ager, Akr1b1, Nfkb1, Ptgs2, Rela, Sord (PMID 22687555)
- Casp3, Casp9, Il1b, Keap1, Tnf (PMID 33761044)
- Nos2 (PMID 28974442)
- Srebf1 (PMID 10913129)

Galactose results in decreased expression of protein:
- Ager, Cdh5, Lrp1, Ocln, Tjp1 (PMID 33516661)
- Ctnnb1, Rest (PMID 36878094)
- Hmox1, Nfe2l2 (PMID 31431007)
- Bdnf (PMID 28974442)
- Chrm1 (PMID 23612000)

Galactose results in decreased expression of mRNA:
- Bdnf, Hmox1, Nqo1 (PMID 28974442)
- Gpx1, Prdx2, Sod1 (PMID 36638877)
- Gstp2, Sod2 (PMID 33761044)
- Gap43 (PMID 16707173)
- Nfe2l2 (PMID 31431007)

Galactose results in increased activity of protein:
- Ache (PMID 23612000)
- Casp3 (PMID 23795773)
- Nos2 (PMID 23796539)

Galactose results in increased secretion of protein:
- Il1b, Il6, Tnf (PMID 22687555)

Galactose results in decreased activity of protein:
- Cat (PMID 31431007)
- Chat (PMID 23612000)

Galactose affects the localization of protein:
- Tfeb (PMID 36792013)

Interactions in context:
- catalpol inhibits the reaction [Galactose results in increased activity of ACHE protein] (PMID 23612000)
- theaflavin-3,3'-digallate inhibits the reaction [Galactose results in increased activity of ACHE protein] (PMID 36638877)
- [Ethanol co-treated with Galactose] results in decreased expression of AGER protein (PMID 33516661)
- Lycopene inhibits the reaction [Galactose results in increased expression of AIF1 protein] (PMID 28974442)
- protocatechuic acid inhibits the reaction [Galactose results in increased expression of AKR1B1 mRNA] (PMID 22687555)
- astragalin inhibits the reaction [[Galactose co-treated with Aluminum Chloride] results in decreased expression of APP protein] (PMID 35537655)
- Estradiol inhibits the reaction [[Galactose co-treated with Aluminum Chloride] results in decreased expression of APP protein] (PMID 35537655)
- [Galactose co-treated with Aluminum Chloride] results in decreased expression of APP protein (PMID 35537655)
- [Ethanol co-treated with Galactose] results in decreased expression of AQP4 protein (PMID 33516661)
- torularhodin inhibits the reaction [Galactose results in increased expression of BAX protein] (PMID 31431007)
- Vitamin E inhibits the reaction [Galactose results in increased expression of BAX protein] (PMID 31431007)
- Lycopene inhibits the reaction [Galactose results in decreased expression of BDNF mRNA] (PMID 28974442)
- Lycopene inhibits the reaction [Galactose results in decreased expression of BDNF protein] (PMID 28974442)
- albicanol inhibits the reaction [Galactose results in increased expression of CASP3 mRNA] (PMID 33761044)
- Pioglitazone inhibits the reaction [Galactose results in increased activity of CASP3 protein] (PMID 23795773)
- albicanol inhibits the reaction [Galactose results in increased expression of CASP9 mRNA] (PMID 33761044)
- albicanol inhibits the reaction [Galactose results in decreased activity of CAT protein] (PMID 33761044)
- astragalin inhibits the reaction [[Galactose co-treated with Aluminum Chloride] results in decreased expression of CAT protein] (PMID 35537655)
- Estradiol inhibits the reaction [[Galactose co-treated with Aluminum Chloride] results in decreased expression of CAT protein] (PMID 35537655)
- [Galactose co-treated with Aluminum Chloride] results in decreased expression of CAT protein (PMID 35537655)
- torularhodin inhibits the reaction [Galactose results in decreased activity of CAT protein] (PMID 31431007)
- [Galactose co-treated with Fenofibrate] results in increased expression of CCN1 protein (PMID 39442682)
- Ethanol promotes the reaction [Galactose results in decreased expression of CDH5 protein] (PMID 33516661)
- gentiopicroside analog inhibits the reaction [Galactose results in increased expression of CDK5R1 protein] (PMID 36878094)
- (1E,4E)-1,5-bis(2-methoxyphenyl)penta-1,4-dien-3-one inhibits the reaction [Galactose results in increased expression of CDKN2A protein] (PMID 36792013)
- Chloroquine inhibits the reaction [(1E,4E)-1,5-bis(2-methoxyphenyl)penta-1,4-dien-3-one inhibits the reaction [Galactose results in increased expression of CDKN2A protein]] (PMID 36792013)
- catalpol inhibits the reaction [Galactose results in decreased activity of CHAT protein] (PMID 23612000)
- catalpol inhibits the reaction [Galactose results in decreased expression of CHRM1 protein] (PMID 23612000)
- gentiopicroside analog inhibits the reaction [Galactose results in decreased expression of CTNNB1 protein] (PMID 36878094)
- Quercetin inhibits the reaction [Galactose results in decreased expression of GAP43 mRNA] (PMID 16707173)
- (1E,4E)-1,5-bis(2-methoxyphenyl)penta-1,4-dien-3-one inhibits the reaction [Galactose results in increased expression of GLB1 protein] (PMID 36792013)
- Chloroquine inhibits the reaction [(1E,4E)-1,5-bis(2-methoxyphenyl)penta-1,4-dien-3-one inhibits the reaction [Galactose results in increased expression of GLB1 protein]] (PMID 36792013)
- Galactose results in decreased expression of and results in decreased activity of GLO1 protein (PMID 22687555)
- protocatechuic acid inhibits the reaction [Galactose results in decreased expression of and results in decreased activity of GLO1 protein] (PMID 22687555)
- [Lipopolysaccharides co-treated with Galactose] results in increased expression of GPT protein (PMID 34416243)
- RNF31 protein affects the reaction [[Lipopolysaccharides co-treated with Galactose] results in increased expression of GPT protein] (PMID 34416243)
- theaflavin-3,3'-digallate inhibits the reaction [Galactose results in decreased expression of GPX1 mRNA] (PMID 36638877)
- Galactose results in increased expression of and results in decreased phosphorylation of GSK3B protein (PMID 36878094)
- gentiopicroside analog inhibits the reaction [Galactose results in increased expression of and results in decreased phosphorylation of GSK3B protein] (PMID 36878094)
- albicanol inhibits the reaction [Galactose results in decreased expression of GSTP2 protein] (PMID 33761044)
- astragalin inhibits the reaction [[Galactose co-treated with Aluminum Chloride] results in increased expression of HES1 protein] (PMID 35537655)
- Estradiol inhibits the reaction [[Galactose co-treated with Aluminum Chloride] results in increased expression of HES1 protein] (PMID 35537655)
- [Galactose co-treated with Aluminum Chloride] results in increased expression of HES1 protein (PMID 35537655)
- albicanol inhibits the reaction [Galactose results in decreased expression of HMOX1 protein] (PMID 33761044)
- Lycopene inhibits the reaction [Galactose results in decreased expression of HMOX1 mRNA] (PMID 28974442)
- torularhodin inhibits the reaction [Galactose results in decreased expression of HMOX1 mRNA] (PMID 31431007)
- torularhodin inhibits the reaction [Galactose results in decreased expression of HMOX1 protein] (PMID 31431007)
- Vitamin E inhibits the reaction [Galactose results in decreased expression of HMOX1 mRNA] (PMID 31431007)
- Vitamin E inhibits the reaction [Galactose results in decreased expression of HMOX1 protein] (PMID 31431007)
- [lipopolysaccharide, Escherichia coli O111 B4 co-treated with Galactose] results in increased expression of IFNB1 protein (PMID 23535186)
- scoparone inhibits the reaction [[lipopolysaccharide, Escherichia coli O111 B4 co-treated with Galactose] results in increased expression of IFNB1 protein] (PMID 23535186)
- astragalin inhibits the reaction [[Galactose co-treated with Aluminum Chloride] results in decreased expression of IL10 protein] (PMID 35537655)
- Estradiol inhibits the reaction [[Galactose co-treated with Aluminum Chloride] results in decreased expression of IL10 protein] (PMID 35537655)
- [Galactose co-treated with Aluminum Chloride] results in decreased expression of IL10 protein (PMID 35537655)
- albicanol inhibits the reaction [Galactose results in increased expression of IL1B mRNA] (PMID 33761044)
- astragalin inhibits the reaction [[Galactose co-treated with Aluminum Chloride] results in increased expression of IL1B protein] (PMID 35537655)
- catalpol inhibits the reaction [Galactose results in increased expression of IL1B protein] (PMID 23612000)
- Estradiol inhibits the reaction [[Galactose co-treated with Aluminum Chloride] results in increased expression of IL1B protein] (PMID 35537655)
- [Galactose co-treated with Aluminum Chloride] results in increased expression of IL1B protein (PMID 35537655)
- Lycopene inhibits the reaction [Galactose results in increased expression of IL1B protein] (PMID 28974442)
- protocatechuic acid inhibits the reaction [Galactose results in increased secretion of IL1B protein] (PMID 22687555)
- torularhodin inhibits the reaction [Galactose results in increased secretion of IL1B protein] (PMID 31431007)
- astragalin inhibits the reaction [[Galactose co-treated with Aluminum Chloride] results in increased expression of IL6 protein] (PMID 35537655)
- Estradiol inhibits the reaction [[Galactose co-treated with Aluminum Chloride] results in increased expression of IL6 protein] (PMID 35537655)
- [Galactose co-treated with Aluminum Chloride] results in increased expression of IL6 protein (PMID 35537655)
- [Galactose co-treated with lipopolysaccharide, Escherichia coli O111 B4] results in increased expression of IL6 protein (PMID 23535186)
- [Lipopolysaccharides co-treated with Galactose] results in increased expression of IL6 protein (PMID 34416243)
- protocatechuic acid inhibits the reaction [Galactose results in increased secretion of IL6 protein] (PMID 22687555)
- RNF31 protein affects the reaction [[Lipopolysaccharides co-treated with Galactose] results in increased expression of IL6 protein] (PMID 34416243)
- scoparone inhibits the reaction [[Galactose co-treated with lipopolysaccharide, Escherichia coli O111 B4] results in increased expression of IL6 protein] (PMID 23535186)
- torularhodin inhibits the reaction [Galactose results in increased secretion of IL6 protein] (PMID 31431007)
- [lipopolysaccharide, Escherichia coli O111 B4 co-treated with Galactose] results in increased phosphorylation of IRF3 protein (PMID 23535186)
- scoparone inhibits the reaction [[lipopolysaccharide, Escherichia coli O111 B4 co-treated with Galactose] results in increased phosphorylation of IRF3 protein] (PMID 23535186)
- [lipopolysaccharide, Escherichia coli O111 B4 co-treated with Galactose] affects the localization of and results in increased expression of JUN protein modified form (PMID 23535186)
- scoparone inhibits the reaction [[Galactose co-treated with lipopolysaccharide, Escherichia coli O111 B4] affects the localization of and results in increased expression of JUN protein modified form] (PMID 23535186)
- albicanol inhibits the reaction [Galactose results in increased expression of KEAP1 mRNA] (PMID 33761044)
- albicanol inhibits the reaction [Galactose results in increased expression of KEAP1 protein] (PMID 33761044)
- [Ethanol co-treated with Galactose] results in decreased expression of LRP1 protein (PMID 33516661)
- [Galactose co-treated with gentiopicroside analog] results in increased expression of LRP6 protein (PMID 36878094)
- gentiopicroside analog inhibits the reaction [Galactose results in increased expression of MAPT protein] (PMID 36878094)
- [Galactose co-treated with lipopolysaccharide, Escherichia coli O111 B4] results in increased expression of MYD88 protein (PMID 23535186)
- scoparone inhibits the reaction [[Galactose co-treated with lipopolysaccharide, Escherichia coli O111 B4] results in increased expression of MYD88 protein] (PMID 23535186)
- ND6 protein affects the metabolism of Galactose (PMID 9707444)
- albicanol inhibits the reaction [Galactose results in decreased expression of NFE2L2 mRNA] (PMID 33761044)
- albicanol inhibits the reaction [Galactose results in decreased expression of NFE2L2 protein] (PMID 33761044)
- theaflavin-3,3'-digallate inhibits the reaction [Galactose results in decreased expression of NFE2L2 mRNA] (PMID 36638877)
- torularhodin inhibits the reaction [Galactose results in decreased expression of NFE2L2 mRNA] (PMID 31431007)
- torularhodin inhibits the reaction [Galactose results in decreased expression of NFE2L2 protein] (PMID 31431007)
- Vitamin E inhibits the reaction [Galactose results in decreased expression of NFE2L2 mRNA] (PMID 31431007)
- Vitamin E inhibits the reaction [Galactose results in decreased expression of NFE2L2 protein] (PMID 31431007)
- Oligopeptides inhibits the reaction [Galactose results in increased activity of NOS2 protein] (PMID 23796539)
- astragalin inhibits the reaction [[Galactose co-treated with Aluminum Chloride] results in increased expression of NOTCH1 protein] (PMID 35537655)
- Estradiol inhibits the reaction [[Galactose co-treated with Aluminum Chloride] results in increased expression of NOTCH1 protein] (PMID 35537655)
- [Galactose co-treated with Aluminum Chloride] results in increased expression of NOTCH1 protein (PMID 35537655)
- albicanol inhibits the reaction [Galactose results in decreased expression of NQO1 protein] (PMID 33761044)
- Lycopene inhibits the reaction [Galactose results in decreased expression of NQO1 mRNA] (PMID 28974442)
- torularhodin inhibits the reaction [Galactose results in decreased expression of NQO1 mRNA] (PMID 31431007)
- Vitamin E inhibits the reaction [Galactose results in decreased expression of NQO1 mRNA] (PMID 31431007)
- theaflavin-3,3'-digallate inhibits the reaction [Galactose results in decreased expression of PRDX2 mRNA] (PMID 36638877)
- gentiopicroside analog inhibits the reaction [Galactose results in increased expression of PSENEN protein] (PMID 36878094)
- Galactose results in increased expression of and results in increased activity of PTGS2 protein (PMID 22687555)
- Lycopene inhibits the reaction [Galactose results in increased expression of PTGS2 mRNA] (PMID 28974442)
- protocatechuic acid inhibits the reaction [Galactose results in increased expression of PTGS2 mRNA] (PMID 22687555)
- protocatechuic acid inhibits the reaction [Galactose results in increased expression of PTGS2 protein] (PMID 22687555)
- astragalin inhibits the reaction [[Galactose co-treated with Aluminum Chloride] results in increased expression of RBPJ protein] (PMID 35537655)
- Estradiol inhibits the reaction [[Galactose co-treated with Aluminum Chloride] results in increased expression of RBPJ protein] (PMID 35537655)
- [Galactose co-treated with Aluminum Chloride] results in increased expression of RBPJ protein (PMID 35537655)
- astragalin inhibits the reaction [[Galactose co-treated with Aluminum Chloride] results in increased expression of and results in increased phosphorylation of RELA protein] (PMID 35537655)
- Estradiol inhibits the reaction [[Galactose co-treated with Aluminum Chloride] results in increased expression of and results in increased phosphorylation of RELA protein] (PMID 35537655)
- [Galactose co-treated with Aluminum Chloride] results in increased expression of and results in increased phosphorylation of RELA protein (PMID 35537655)
- [Galactose co-treated with lipopolysaccharide, Escherichia coli O111 B4] affects the localization of and results in increased expression of RELA protein (PMID 23535186)
- Galactose results in increased expression of and results in increased activity of RELA protein (PMID 22687555)
- protocatechuic acid inhibits the reaction [Galactose results in increased expression of and results in increased activity of RELA protein] (PMID 22687555)
- protocatechuic acid inhibits the reaction [Galactose results in increased expression of RELA mRNA] (PMID 22687555)
- protocatechuic acid inhibits the reaction [Galactose results in increased expression of RELA protein] (PMID 22687555)
- scoparone inhibits the reaction [[Galactose co-treated with lipopolysaccharide, Escherichia coli O111 B4] affects the localization of and results in increased expression of RELA protein] (PMID 23535186)
- torularhodin inhibits the reaction [Galactose results in increased expression of RELA protein] (PMID 31431007)
- Vitamin E inhibits the reaction [Galactose results in increased expression of RELA protein] (PMID 31431007)
- gentiopicroside analog inhibits the reaction [Galactose results in decreased expression of REST protein] (PMID 36878094)
- [Lipopolysaccharides co-treated with Galactose] results in increased expression of RNF31 protein (PMID 34416243)
- RNF31 protein affects the reaction [[Lipopolysaccharides co-treated with Galactose] results in increased expression of TNFAIP3 protein] (PMID 34416243)
- RNF31 protein affects the reaction [[Lipopolysaccharides co-treated with Galactose] results in increased expression of TNF protein] (PMID 34416243)
- theaflavin-3,3'-digallate inhibits the reaction [Galactose results in decreased expression of SOD1 mRNA] (PMID 36638877)
- albicanol inhibits the reaction [Galactose results in decreased expression of SOD2 protein] (PMID 33761044)
- (1E,4E)-1,5-bis(2-methoxyphenyl)penta-1,4-dien-3-one inhibits the reaction [Galactose results in increased expression of SQSTM1 protein] (PMID 36792013)
- Chloroquine inhibits the reaction [(1E,4E)-1,5-bis(2-methoxyphenyl)penta-1,4-dien-3-one inhibits the reaction [Galactose results in increased expression of SQSTM1 protein]] (PMID 36792013)
- (1E,4E)-1,5-bis(2-methoxyphenyl)penta-1,4-dien-3-one inhibits the reaction [Galactose affects the localization of TFEB protein] (PMID 36792013)
- [Galactose co-treated with lipopolysaccharide, Escherichia coli O111 B4] results in increased expression of TICAM1 protein (PMID 23535186)
- scoparone inhibits the reaction [[Galactose co-treated with lipopolysaccharide, Escherichia coli O111 B4] results in increased expression of TICAM1 protein] (PMID 23535186)
- Ethanol promotes the reaction [Galactose results in decreased expression of TJP1 protein] (PMID 33516661)
- [Galactose co-treated with lipopolysaccharide, Escherichia coli O111 B4] results in increased expression of TLR4 protein (PMID 23535186)
- scoparone inhibits the reaction [[Galactose co-treated with lipopolysaccharide, Escherichia coli O111 B4] results in increased expression of TLR4 protein] (PMID 23535186)
- albicanol inhibits the reaction [Galactose results in increased expression of TNF mRNA] (PMID 33761044)
- astragalin inhibits the reaction [[Galactose co-treated with Aluminum Chloride] results in increased expression of TNF protein] (PMID 35537655)
- catalpol inhibits the reaction [Galactose results in increased expression of TNF protein] (PMID 23612000)
- Estradiol inhibits the reaction [[Galactose co-treated with Aluminum Chloride] results in increased expression of TNF protein] (PMID 35537655)
- [Galactose co-treated with Aluminum Chloride] results in increased expression of TNF protein (PMID 35537655)
- [Galactose co-treated with lipopolysaccharide, Escherichia coli O111 B4] results in increased expression of TNF protein (PMID 23535186)
- [Lipopolysaccharides co-treated with Galactose] results in increased expression of TNF protein (PMID 34416243)
- Lycopene inhibits the reaction [Galactose results in increased expression of TNF protein] (PMID 28974442)
- protocatechuic acid inhibits the reaction [Galactose results in increased secretion of TNF protein] (PMID 22687555)
